Reaction catalysed:
- NAD(+) + NADPH + H(+)(in) = NADH + NADP(+) + H(+)(out)
Rhea reactions: NAD(+) + NADPH + H(+)(in) = NADH + NADP(+) + H(+)(out) (RHEA:47992)

Swiss-Prot proteins (20 in 13 organisms):
- Bos taurus (Bovine): NNT (P11024)
- Cereibacter sphaeroides (Rhodobacter sphaeroides): pntA (Q9ALA2)
- Escherichia coli (strain K12): pntA (P07001), pntB (P0AB67)
- Escherichia coli O157:H7: pntB (P0AB69)
- Escherichia coli O6:H1 (strain CFT073 / ATCC 700928 / UPEC): pntB (P0AB68)
- Haemophilus influenzae (strain ATCC 51907 / DSM 11121 / KW20 / Rd): pntA (P43842), pntB (P43010)
- Homo sapiens (Human): NNT (Q13423)
- Mus musculus (Mouse): Nnt (Q61941)
- Ovis aries (Sheep): NNT (W5PFI3)
- Rhodospirillum rubrum: pntAA (P0C186), pntAB (P0C187), pntB (P0C188)
- Rhodospirillum rubrum (strain ATCC 11170 / ATH 1.1.1 / DSM 467 / LMG 4362 / NCIMB 8255 / S1): pntAA (Q2RSB2), pntAB (Q2RSB3), pntB (Q2RSB4)
- Rickettsia prowazekii (strain Madrid E): pntAA (P41077), pntAB (P51995)
- Shigella flexneri: pntB (P0AB70)

This is EC 7.1.1.1, proton-translocating NAD(P)(+) transhydrogenase.
Class: Translocases (EC 7.-.-.-) > Catalysing the translocation of hydrons (EC 7.1.-.-) > Hydron translocation or charge separation linked to oxidoreductase reactions (EC 7.1.1.-)
Comments:
- The enzyme is a membrane bound proton-translocating pyridine nucleotide transhydrogenase that couples the reversible reduction of NADP by NADH to an inward proton translocation across the membrane.
- In the bacterium Escherichia coli the enzyme provides a major source of cytosolic NADPH.
- Detoxification of reactive oxygen species in mitochondria by glutathione peroxidases depends on NADPH produced by this enzyme.
- Formerly EC 1.6.1.2 and EC 1.6.1.5.
